EC 3.5.1.99: fatty acid amide hydrolase (BRENDA) (part 1 of 7)
Reaction: anandamide + H2O = arachidonic acid + ethanolamine
Class: Hydrolases > Acting on carbon-nitrogen bonds, other than peptide bonds > In linear amides
Synonyms: AAH, anandamide amidohydrolase, AtFAAH, endocannabinoid-degrading enzyme, FA amide hydrolase, FAAH, FAAH-1, FAAH-2, fatty acid amide hydrolase, fatty-acid amide hydrolase, hFAAH, oleamide hydrolase
MetaCyc pathways: anandamide degradation

Patricelli, M.P.; Lashuel, H.A.; Giang, D.K.; Kelly, J.W.; Cravatt, B.F. Comparative characterization of wild type and transmembrane domain-deleted fatty acid amide hydrolase identification of the transmembrane domain as a site for oligomerization (1998), Biochemistry, 37, 15177-15187.
Organisms: Rattus norvegicus
Substrates and products: oleamide + H2O -> oleic acid + NH3
KM: 0.012 mM for oleamide (pH 9.0, recombinantly expressed FAAH protein lacking the N-terminal transmembrane domain); 0.023 mM for oleamide (pH 9.0, recombinantly expressed wild-type enzyme); 0.031 mM for oleamide (pH 9.0, rat liver FAAH)
kcat: 3.3 s-1 for oleamide (pH 9.0, recombinantly expressed FAAH protein lacking the N-terminal transmembrane domain); 7.1 s-1 for oleamide (pH 9.0, recombinantly expressed wild-type enzyme)
Localisation: membrane (integral membrane protein)
Source tissue: liver
Subunits: oligomer (wild-type FAAH behaves as a larger oligomer than FAAH protein lacking the N-terminal transmembrane domain. Presence of SDS-resistant oligomers for wild-type FAAH, but not for FAAH protein lacking the N-terminal transmembrane domain. Self-association through the transmembrane domain is demonstrated)
pH optimum: 9.5 (native and recombinant enzymes)
Stability: 100 mM Na2CO3 incubation (30 min at 4°C and pH 11.0) destroys the catalytic activity of both wild-type FAAH and FAAH protein lacking the N-terminal transmembrane domain derived from transfected COS-7 cells, whereas the native liver-isolated FAAH is stable to this treatment
Cloning: wild-type FAAH and FAAH protein lacking the N-terminal transmembrane domain, expression in COS-7 cells and in Escherichia coli
Purification: recombinantly expressed wild-type FAAH and FAAH protein lacking the N-terminal transmembrane domain
Names used: FAAH

Vandevoorde, S.; Fowler, C.J. Inhibition of fatty acid amide hydrolase and monoacylglycerol lipase by the anandamide uptake inhibitor VDM11: evidence that VDM11 acts as an FAAH substrate (2005), Br. J. Pharmacol., 145, 885-893.
Organisms: Rattus norvegicus, Rattus norvegicus Sprague-Dawley
Protein: SpragueDawley [Rattus norvegicus, Rattus norvegicus Sprague-Dawley]
Substrates and products: anandamide + H2O -> ethanolamine + arachidonic acid [Rattus norvegicus]; N-(4-hydroxy-2-methylphenyl) arachidonoyl amide + H2O -> 4-amino-m-cresol + NH3 (the rate of metabolism of VDM11 is about 1520% of that for anandamide) [Rattus norvegicus]
Inhibitors (-): 1-oxazolo[4,5-b]pyridin-2-yl-9-octadecyn-1-one [Rattus norvegicus]; 3'-carbamoyl-biphenyl-3-yl-cyclohexylcarbamate [Rattus norvegicus]; N-(4-hydroxy-2-methylphenyl) arachidonoyl amide (i.e. VDM11, inhibits the metabolism of anandamide by rat brain FAAH. Inhibition may at least in part be a consequence of the compound acting as an alternative substrate) [Rattus norvegicus]; N-(4-hydroxyphenyl)arachidonylamide (i.e. AM404, inhibits the metabolism of anandamide by rat brain FAAH) [Rattus norvegicus]
Ki: 0.0021 mM for N-(4-hydroxyphenyl)arachidonylamide (in the presence of fatty acid-free bovine serum albumin (0.125% w/v). In the absence of fatty acid-free bovine serum albumin, the IC50 value is reduced) [Rattus norvegicus]; 0.0026 mM for N-(4-hydroxy-2-methylphenyl) arachidonoyl amide (in the presence of fatty acid-free bovine serum albumin (0.125% w/v). In the absence of fatty acid-free bovine serum albumin, the IC50 value is reduced) [Rattus norvegicus]
Source tissue: brain [Rattus norvegicus]
Names used: FAAH [Rattus norvegicus]

Quistad, G.B.; Klintenberg, R.; Caboni, P.; Liang, S.N.; Casida, J.E. Monoacylglycerol lipase inhibition by organophosphorus compounds leads to elevation of brain 2-arachidonoylglycerol and the associated hypomotility in mice (2006), Toxicol. Appl. Pharmacol., 211, 78-83.
Organisms: Mus musculus
Protein: Male albino SwissWebster
Substrates and products: anandamide + H2O -> ethanolamine + arachidonic acid
Inhibitors (-): benzol; chlorpyrifos oxon; decyl benzodioxaphosphorin oxide; diazoxon; dichlorvos; diisopropyl fluorophosphate; dodecyl benzodioxaphosphorin oxide; dodecyl sulfonyl fluoride; ethyl octylphosphonofluoridate; heptyl benzodioxaphosphorin oxide; isopropyl dodecylfluorophosphate; methyl arachidonylfluoroposphate; methyl octylphosphonofluoridate; N-n-heptyl benzodioxaphosphorin oxide; O-n-octyl benzodioxaphosphorin oxide; octyl sulfonyl fluoride; paraoxon; S-heptyl benzodioxaphosphorin oxide; S-nonyl benzodioxaphosphorin oxide; S-pentyl benzodioxaphosphorin oxide; stearyl benzodioxaphosphorin oxide
IC50: 0.0000001 mM for methyl arachidonylfluoroposphate; 0.00000015 mM for S-nonyl benzodioxaphosphorin oxide; 0.0000005 mM for dodecyl benzodioxaphosphorin oxide; 0.0000006 mM for ethyl octylphosphonofluoridate; 0.00000079 mM for methyl octylphosphonofluoridate; 0.0000012 mM for decyl benzodioxaphosphorin oxide; 0.0000017 mM for S-heptyl benzodioxaphosphorin oxide; 0.000002 mM for isopropyl dodecylfluorophosphate; 0.000002 mM for dodecyl sulfonyl fluoride; 0.0000057 mM for S-pentyl benzodioxaphosphorin oxide; 0.000019 mM for octyl sulfonyl fluoride; 0.00004 mM for chlorpyrifos oxon; 0.000064 mM for N-n-heptyl benzodioxaphosphorin oxide; 0.000073 mM for O-n-octyl benzodioxaphosphorin oxide; 0.000126 mM for heptyl benzodioxaphosphorin oxide; 0.000131 mM for stearyl benzodioxaphosphorin oxide; 0.00054 mM for paraoxon; 0.0018 mM for dichlorvos; 0.009 mM for diazoxon; 0.011 mM for benzol; 0.048 mM for diisopropyl fluorophosphate
Source tissue: brain
Names used: FAAH

Cisneros, J.A.; Vandevoorde, S.; Ortega-Gutierrez, S.; Paris, C.; Fowler, C.J.; Lopez-Rodriguez, M.L. Structure-activity relationship of a series of inhibitors of monoacylglycerol hydrolysis - comparison with effects upon fatty acid amide hydrolase (2007), J. Med. Chem., 50, 5012-5023.
Organisms: Rattus norvegicus
Substrates and products: 2-oleoylglycerol + H2O -> ?; anandamide + H2O -> ethanolamine + arachidonic acid
Inhibitors (-): (2R)-oxiran-2-ylmethyl (5Z,8Z,11Z,14Z)-icosa-5,8,11,14-tetraenoate; (2S)-oxiran-2-ylmethyl (5Z,8Z,11Z,14Z)-icosa-5,8,11,14-tetraenoate; (5Z,8Z,11Z,14Z)-N-((2,2-dimethyl-1,3-dioxolan-4-yl)methyl)icosa-5,8,11,14-tetraenamide; (5Z,8Z,11Z,14Z)-N-[(2R)-tetrahydrofuran-2-ylmethyl]icosa-5,8,11,14-tetraenamide; (5Z,8Z,11Z,14Z)-N-[(2S)-tetrahydrofuran-2-ylmethyl]icosa-5,8,11,14-tetraenamide; 1,3-benzodioxol-5-ylmethyl (5Z,8Z,11Z,14Z)-icosa-5,8,11,14-tetraenoate; 2,2-dimethyl-1,3-dioxolan-4-ylmethyl (5Z,8Z,11Z,14Z)-icosa-5,8,11,14-tetraenoate; 2-(5,5-dimethyl-1,3-dioxan-2-yl)ethyl (5Z,8Z,11Z,14Z)-icosa-5,8,11,14-tetraenoate; oxiran-2-ylmethyl (5Z,8Z,11Z,14Z)-icosa-5,8,11,14-tetraenoate; oxiran-2-ylmethyl (9Z)-hexadec-9-enoate; oxiran-2-ylmethyl (9Z)-octadec-9-enoate; oxiran-2-ylmethyl (9Z,12Z)-octadeca-9,12-dienoate; oxiran-2-ylmethyl (9Z,12Z,15Z)-octadeca-9,12,15-trienoate; oxiran-2-ylmethyl 1,1'-biphenyl-2-carboxylate; oxiran-2-ylmethyl 1,1'-biphenyl-3-carboxylate; oxiran-2-ylmethyl 1,1'-biphenyl-4-carboxylate; oxiran-2-ylmethyl benzoate; tetrahydro-2H-pyran-2-ylmethyl (5Z,8Z,11Z,14Z)-icosa-5,8,11,14-tetraenoate; tetrahydro-2H-pyran-2-ylmethyl (9Z)-hexadec-9-enoate; tetrahydro-2H-pyran-2-ylmethyl (9Z)-octadec-9-enoate; tetrahydro-2H-pyran-2-ylmethyl (9Z,12Z)-octadeca-9,12-dienoate; tetrahydro-2H-pyran-2-ylmethyl (9Z,12Z,15Z)-octadeca-9,12,15-trienoate; tetrahydro-2H-pyran-2-ylmethyl 1,1'-biphenyl-2-carboxylate; tetrahydro-2H-pyran-2-ylmethyl 1,1'-biphenyl-3-carboxylate; tetrahydro-2H-pyran-2-ylmethyl 1,1'-biphenyl-4-carboxylate; tetrahydro-2H-pyran-2-ylmethyl benzoate; tetrahydro-2H-pyran-4-yl (5Z,8Z,11Z,14Z)-icosa-5,8,11,14-tetraenoate; [(4R)-2,2-dimethyl-1,3-dioxolan-4-yl]methyl (5Z,8Z,11Z,14Z)-icosa-5,8,11,14-tetraenoate; [(4S)-2,2-dimethyl-1,3-dioxolan-4-yl]methyl (5Z,8Z,11Z,14Z)-icosa-5,8,11,14-tetraenoate
IC50: 0.0016 mM for oxiran-2-ylmethyl (9Z,12Z,15Z)-octadeca-9,12,15-trienoate (37°C, substrate: anandamide); 0.006 mM for (2R)-oxiran-2-ylmethyl (5Z,8Z,11Z,14Z)-icosa-5,8,11,14-tetraenoate (37°C, substrate: anandamide); 0.0075 mM for tetrahydro-2H-pyran-2-ylmethyl (9Z,12Z)-octadeca-9,12-dienoate (37°C, substrate: anandamide); 0.0082 mM for oxiran-2-ylmethyl (9Z)-hexadec-9-enoate (37°C, substrate: anandamide); 0.011 mM for oxiran-2-ylmethyl (9Z)-octadec-9-enoate (37°C, substrate: anandamide); 0.012 mM for oxiran-2-ylmethyl (5Z,8Z,11Z,14Z)-icosa-5,8,11,14-tetraenoate (37°C, substrate: anandamide); 0.012 mM for (2S)-oxiran-2-ylmethyl (5Z,8Z,11Z,14Z)-icosa-5,8,11,14-tetraenoate (37°C, substrate: anandamide); 0.017 mM for [(4S)-2,2-dimethyl-1,3-dioxolan-4-yl]methyl (5Z,8Z,11Z,14Z)-icosa-5,8,11,14-tetraenoate (37°C, substrate: anandamide); 0.018 mM for tetrahydro-2H-pyran-2-ylmethyl 1,1'-biphenyl-3-carboxylate (37°C, substrate: anandamide); 0.019 mM for oxiran-2-ylmethyl (5Z,8Z,11Z,14Z)-icosa-5,8,11,14-tetraenoate (37°C, substrate: 2-oleoylglycerol); 0.019 mM for tetrahydro-2H-pyran-2-ylmethyl (9Z,12Z,15Z)-octadeca-9,12,15-trienoate (37°C, substrate: anandamide); 0.021 mM for 2-(5,5-dimethyl-1,3-dioxan-2-yl)ethyl (5Z,8Z,11Z,14Z)-icosa-5,8,11,14-tetraenoate (37°C, substrate: anandamide); 0.026 mM for tetrahydro-2H-pyran-2-ylmethyl (5Z,8Z,11Z,14Z)-icosa-5,8,11,14-tetraenoate (37°C, substrate: 2-oleoylglycerol); 0.028 mM for oxiran-2-ylmethyl (9Z)-hexadec-9-enoate (37°C, substrate: 2-oleoylglycerol); 0.028 mM for [(4R)-2,2-dimethyl-1,3-dioxolan-4-yl]methyl (5Z,8Z,11Z,14Z)-icosa-5,8,11,14-tetraenoate (37°C, substrate: anandamide); 0.029 mM for tetrahydro-2H-pyran-2-ylmethyl (9Z)-octadec-9-enoate (37°C, substrate: anandamide); 0.032 mM for tetrahydro-2H-pyran-2-ylmethyl 1,1'-biphenyl-4-carboxylate (37°C, substrate: anandamide); 0.035 mM for oxiran-2-ylmethyl 1,1'-biphenyl-4-carboxylate (37°C, substrate: anandamide); 0.043 mM for tetrahydro-2H-pyran-2-ylmethyl 1,1'-biphenyl-2-carboxylate (37°C, substrate: anandamide); 0.05 mM for oxiran-2-ylmethyl (9Z,12Z,15Z)-octadeca-9,12,15-trienoate (37°C, substrate: 2-oleoylglycerol); 0.051 mM for tetrahydro-2H-pyran-2-ylmethyl (5Z,8Z,11Z,14Z)-icosa-5,8,11,14-tetraenoate (37°C, substrate: anandamide); 0.053 mM for tetrahydro-2H-pyran-2-ylmethyl benzoate (37°C, substrate: anandamide); 0.061 mM for oxiran-2-ylmethyl 1,1'-biphenyl-3-carboxylate (37°C, substrate: anandamide); 0.069 mM for (5Z,8Z,11Z,14Z)-N-[(2R)-tetrahydrofuran-2-ylmethyl]icosa-5,8,11,14-tetraenamide (37°C, substrate: anandamide); 0.08 mM for tetrahydro-2H-pyran-2-ylmethyl 1,1'-biphenyl-4-carboxylate (37°C, substrate: 2-oleoylglycerol); 0.09 mM for (5Z,8Z,11Z,14Z)-N-((2,2-dimethyl-1,3-dioxolan-4-yl)methyl)icosa-5,8,11,14-tetraenamide (37°C, substrate: anandamide); 0.091 mM for 1,3-benzodioxol-5-ylmethyl (5Z,8Z,11Z,14Z)-icosa-5,8,11,14-tetraenoate (37°C, substrate: anandamide); 0.098 mM for 2,2-dimethyl-1,3-dioxolan-4-ylmethyl (5Z,8Z,11Z,14Z)-icosa-5,8,11,14-tetraenoate (37°C, substrate: anandamide); 0.099 mM for 2-(5,5-dimethyl-1,3-dioxan-2-yl)ethyl (5Z,8Z,11Z,14Z)-icosa-5,8,11,14-tetraenoate (37°C, substrate: 2-oleoylglycerol); 0.099 mM for (5Z,8Z,11Z,14Z)-N-[(2S)-tetrahydrofuran-2-ylmethyl]icosa-5,8,11,14-tetraenamide (37°C, substrate: 2-oleoylglycerol)
Localisation: membrane
Source tissue: cerebellum

Muccioli, G.G.; Xu, C.; Odah, E.; Cudaback, E.; Cisneros, J.A.; Lambert, D.M.; Lopez Rodriguez, M.L.; Bajjalieh, S.; Stella, N. Identification of a novel endocannabinoid-hydrolyzing enzyme expressed by microglial cells (2007), J. Neurosci., 27, 2883-2889.
Organisms: Mus musculus
Natural substrates and products: 2-arachidonoylglycerol + H2O -> ? (FAAH is responsible for approximately one-half of the 2-arachidonoylglycerol hydrolysis occurring in BV-2 cell homogenate); anandamide + H2O -> ethanolamine + arachidonic acid (anandamide hydrolysis in BV-2 cells is entirely attributable to FAAH)
Inhibitors (-): 1,1-biphenyl-3-yl-carbamic acid cyclohexyl ester (i.e. URB602); methyl arachidonyl fluorophosphonate; the microglial-specific isozyme is not inhibited by URB597, i.e. 3'-carbamoyl-biphenyl-3-ylcyclohexylcarbamate, and inhibitors of cyclooxygenases, lipooxygenases, and diacylglycerol lipases, overview
Source tissue: BV-2 cell
Names used: FAAH

Wei, B.Q.; Mikkelsen, T.S.; McKinney, M.K.; Lander, E.S.; Cravatt, B.F. A second fatty acid amide hydrolase with variable distribution among placental mammals (2006), J. Biol. Chem., 281, 36569-36578.
Organisms: Homo sapiens, Mus musculus, Rattus norvegicus
Protein: FAAH (O00519), FAAH2 (Q6GMR7) [Homo sapiens]; Faah (O08914) [Mus musculus]; Faah (P97612) [Rattus norvegicus]
Natural substrates and products: anandamide + H2O -> ethanolamine + arachidonic acid (FAAH-1 plays a primary role in regulating endocannabinoid signaling) [Homo sapiens]
Substrates and products: anandamide + H2O -> ethanolamine + arachidonic acid [Homo sapiens]; anandamide + H2O -> ethanolamine + arachidonic acid (5% of the activity with oleamide) [Homo sapiens]; no activity with N-oleoyltaurine [Homo sapiens]; N-oleoylethanolamine + H2O -> oleic acid + ethanolamine (23% of the activity with oleamide) [Homo sapiens]; N-oleoylethanolamine + H2O -> oleic acid + ethanolamine (33% of the activity with anandamide) [Homo sapiens]; N-oleoyltaurine + H2O -> taurine + oleic acid (4% of the activity with anandamide) [Homo sapiens]; N-palmitoylethanolamine + H2O -> palmitic acid + ethanolamine (12% of the activity with anandamide) [Homo sapiens]; N-palmitoylethanolamine + H2O -> palmitic acid + ethanolamine (2.3% of the activity with oleamide) [Homo sapiens]; oleamide + H2O -> oleic acid + NH3 [Homo sapiens]; oleamide + H2O -> oleic acid + NH3 (57% of the activity with anandamide) [Homo sapiens]
Inhibitors (-): 3'-carbamoylbiphenyl-3-yl cyclohexylcarbamate [Homo sapiens]; 3'-carbamoylbiphenyl-3-yl undec-10-yn-1-ylcarbamate [Homo sapiens]; 4-(benzyloxy)phenyl butylcarbamate [Homo sapiens]; 7-phenyl-1-(5-pyridin-2-yl-1,3-oxazol-2-yl)heptan-1-one [Homo sapiens]; JP104 [Homo sapiens]; OL-135 [Homo sapiens]; URB532 [Homo sapiens]; URB597 [Homo sapiens]
IC50: 0.00000038 mM for 3'-carbamoylbiphenyl-3-yl undec-10-yn-1-ylcarbamate (pH 9.0, 37°C) [Homo sapiens]; 0.000001 mM for JP104 (pH 9.0, 37°C) [Homo sapiens]; 0.0000134 mM for OL-135 (pH 9.0, 37°C) [Homo sapiens]; 0.000206 mM for 7-phenyl-1-(5-pyridin-2-yl-1,3-oxazol-2-yl)heptan-1-one (pH 9.0, 37°C) [Homo sapiens]; 0.000283 mM for 4-(benzyloxy)phenyl butylcarbamate (pH 9.0, 37°C) [Homo sapiens]; 0.00136 mM for URB532 (pH 9.0, 37°C) [Homo sapiens]
Localisation: membrane (FAAH-2 is luminally orientated in the membrane) [Homo sapiens]; membrane (FAAH-1 shows a predominantly cytoplasmic orientation in the membrane) [Homo sapiens]
Source tissue: brain [Homo sapiens]; heart (highly expressed) [Homo sapiens]; kidney [Homo sapiens]; liver [Homo sapiens]; lung [Homo sapiens]; MCF-7 cell [Homo sapiens]; no activity in brain, small intestine and testis [Homo sapiens]; no activity in heart [Homo sapiens]; OVCAR-3 cell [Homo sapiens]; prostate [Homo sapiens]; small intestine [Homo sapiens]; testis [Homo sapiens]
Names used: FAAH-1 [Mus musculus, Rattus norvegicus, Homo sapiens]; FAAH-2 [Homo sapiens]; FAAH-2 (FAAH-2 is an ancient gene present in primates, but not murids) [Homo sapiens]

Fowler, C.J.; Jonsson, K.O.; Tiger, G. Fatty acid amide hydrolase: biochemistry, pharmacology, and therapeutic possibilities for an enzyme hydrolyzing anandamide, 2-arachidonoylglycerol, palmitoylethanolamide, and oleamide (2001), Biochem. Pharmacol., 62, 517-26.
Organisms: Homo sapiens, Mus musculus, Rattus norvegicus, Sus scrofa
Substrates and products: anandamide + H2O -> ethanolamine + arachidonic acid [Mus musculus, Homo sapiens, Rattus norvegicus, Sus scrofa]
Inhibitors (-): Ibuprofen [Rattus norvegicus]; fatty acid-derived FAAH inhibitors [Homo sapiens]
Localisation: membrane (bound to) [Mus musculus, Homo sapiens, Rattus norvegicus, Sus scrofa]; microsome [Rattus norvegicus, Sus scrofa]
Source tissue: basophilic leukemia cell [Rattus norvegicus]; blood platelet (very little expression) [Rattus norvegicus]; brain [Rattus norvegicus, Sus scrofa]; C6 glioma cell [Rattus norvegicus]; liver [Rattus norvegicus]; lymphocyte [Homo sapiens]; macrophage [Rattus norvegicus]; not in human HeLa epithelioid carcinoma. Human HMC-1 mast cells show FAAH activity only when 5-lipoxygenase activity is inhibited [Homo sapiens]; N18TG2 cell [Mus musculus]; neuroblastoma cell [Mus musculus]
Cloning: FAAH is cloned from rat liver plasma membranes and expressed in COS-7 cells [Rattus norvegicus]
Names used: FAAH [Mus musculus, Homo sapiens, Rattus norvegicus, Sus scrofa]

Patricelli, M.P.; Cravatt, B.F. Fatty acid amide hydrolase competitively degrades bioactive amides and esters through a nonconventional catalytic mechanism (1999), Biochemistry, 38, 14125-14130.
Organisms: Rattus norvegicus
Substrates and products: oleamide + H2O -> oleic acid + NH3; oleoyl methyl amide + H2O -> ?; oleoyl methyl ester + H2O -> ?; oleoyl p-nitroanilide + H2O -> ?
KM: 0.009 mM for oleoyl methyl amide (pH 9.0, wild-type enzyme); 0.012 mM for oleoyl p-nitroanilide (pH 9.0, mutant enzyme K142A); 0.02 mM for oleamide (pH 9.0, mutant enzyme K142A); 0.021 mM for oleoyl p-nitroanilide (pH 9.0, wild-type enzyme); 0.022 mM for oleoyl methyl ester (pH 9.0, wild-type enzyme); 0.032 mM for oleoyl methyl ester (pH 9.0, mutant enzyme K142E); 0.037 mM for oleamide (pH 9.0, wild-type enzyme); 0.041 mM for oleoyl methyl amide (pH 9.0, mutant enzyme K142A); 0.063 mM for oleoyl methyl ester (pH 9.0, mutant enzyme K142A)
kcat: 0.0001 s-1 for oleoyl methyl amide (pH 9.0, mutant enzyme K142A); 0.0002 s-1 for oleoyl methyl ester (pH 9.0, mutant enzyme K142E); 0.00026 s-1 for oleamide (pH 9.0, mutant enzyme K142A); 0.00031 s-1 for oleoyl methyl amide (pH 9.0, mutant enzyme K142E); 0.00052 s-1 for oleoyl p-nitroanilide (pH 9.0, mutant enzyme K142E); 0.00064 s-1 for oleamide (pH 9.0, mutant enzyme K142E); 0.012 s-1 for oleoyl methyl ester (pH 9.0, mutant enzyme K142A); 0.15 s-1 for oleoyl p-nitroanilide (pH 9.0, mutant enzyme K142A); 0.17 s-1 for oleoyl methyl ester (pH 9.0, wild-type enzyme); 1.9 s-1 for oleoyl methyl amide (pH 9.0, wild-type enzyme); 2.8 s-1 for oleoyl p-nitroanilide (pH 9.0, wild-type enzyme); 9 s-1 for oleamide (pH 9.0, wild-type enzyme)
Variants: K142A (mutation abolishes the property of FAAH to degrade amides and esters with equivalent catalytic efficiencies, generating a catalytically compromised enzyme that hydrolyzes esters more than 500fold faster than amides. Mutant enzyme shows an altered pH-rate profile); K142E (mutant enzyme displays severely diminished catalytic activity, but one that now maintains ability of FAAG to react with amides and esters at competitive rates. Mutant enzyme shows an altered pH-rate profile); K142Q (mutation abolishes the property of FAAH to degrade amides and esters with equivalent catalytic efficiencies, generating a catalytically compromised enzyme that hydrolyzes esters more than 500fold faster than amides. Mutant enzyme shows an altered pH-rate profile)
Names used: FAAH

Patricelli M.P.; Lovato, M.A.; Cravatt, B.F. Chemical and mutagenic investigations of fatty acid amide hydrolase: evidence for a family of serine hydrolases with distinct catalytic properties (1999), Biochemistry, 38, 9804-9812.
Organisms: Rattus norvegicus
Natural substrates and products: anandamide + H2O -> ethanolamine + arachidonic acid (enzyme is responsible for the catabolism of neuromodulatory fatty acid amides, including anandamide and oleamide); oleamide + H2O -> oleic acid + NH3 (enzyme is responsible for the catabolism of neuromodulatory fatty acid amides, including anandamide and oleamide)
Substrates and products: oleamide + H2O -> oleic acid + NH3 (serine residue 241 acts as the catalytic nucleophile of the enzyme. FAAH does not utilize a histidine base for the activation of its serine nucleophile)
Inhibitors (-): ethoxy oleoyl fluorophosphonate (irreversible inhibitor, exclusively modifies FAAH at S241)
KM: 0.007 mM for oleamide (pH 9.0, mutant enzyme S218A, FAAH protein lacking its N-terminal 39 amino acids is used. This modification removes the predicted N-terminal transmembrane domain of FAAH, the deletion of which is previously found to leave catalytic properties of FAAH unaltered, while at the same time facilitating the purification); 0.011 mM for oleamide (pH 9.0, wild-type enzyme, FAAH protein lacking its N-terminal 39 amino acids is used. This modification removes the predicted N-terminal transmembrane domain of FAAH, the deletion of which is previously found to leave catalytic properties of FAAH unaltered, while at the same time facilitating the purification); 0.015 mM for oleamide (pH 9.0, mutant enzyme H358A, FAAH protein lacking its N-terminal 39 amino acids is used. This modification removes the predicted N-terminal transmembrane domain of FAAH, the deletion of which is previously found to leave catalytic properties of FAAH unaltered, while at the same time facilitating the purification); 0.015 mM for oleamide (pH 9.0, mutant enzyme S217A, FAAH protein lacking its N-terminal 39 amino acids is used. This modification removes the predicted N-terminal transmembrane domain of FAAH, the deletion of which is previously found to leave catalytic properties of FAAH unaltered, while at the same time facilitating the purification); 0.029 mM for oleamide (pH 9.0, mutant enzyme H449A, FAAH protein lacking its N-terminal 39 amino acids is used. This modification removes the predicted N-terminal transmembrane domain of FAAH , the deletion of which is previously found to leave catalytic properties of FAAH unaltered, while at the same time facilitating the purification); 0.03 mM for oleamide (pH 9.0, mutant enzyme H184Q, FAAH protein lacking its N-terminal 39 amino acids is used. This modification removes the predicted N-terminal transmembrane domain of FAAH, the deletion of which is previously found to leave catalytic properties of FAAH unaltered, while at the same time facilitating the purification)
kcat: 0.0022 s-1 for oleamide (pH 9.0, mutant enzyme S217A, FAAH protein lacking its N-terminal 39 amino acids is used. This modification removes the predicted N-terminal transmembrane domain of FAAH, the deletion of which is previously found to leave catalytic properties of FAAH unaltered, while at the same time facilitating the purification); 0.055 s-1 for oleamide (pH 9.0, mutant enzyme S218A, FAAH protein lacking its N-terminal 39 amino acids is used. This modification removes the predicted N-terminal transmembrane domain of FAAH, the deletion of which is previously found to leave catalytic properties of FAAH unaltered, while at the same time facilitating the purification); 4.4 s-1 for oleamide (pH 9.0, mutant enzyme H358A, FAAH protein lacking its N-terminal 39 amino acids is used. This modification removes the predicted N-terminal transmembrane domain of FAAH, the deletion of which is previously found to leave catalytic properties of FAAH unaltered, while at the same time facilitating the purification); 5.2 s-1 for oleamide (pH 9.0, wild-type enzyme, FAAH protein lacking its N-terminal 39 amino acids is used. This modification removes the predicted N-terminal transmembrane domain of FAAH, the deletion of which is previously found to leave catalytic properties of FAAH unaltered, while at the same time facilitating the purification); 7.7 s-1 for oleamide (pH 9.0, mutant enzyme H449A, FAAH protein lacking its N-terminal 39 amino acids is used. This modification removes the predicted N-terminal transmembrane domain of FAAH, the deletion of which is previously found to leave catalytic properties of FAAH unaltered, while at the same time facilitating the purification); 20 s-1 for oleamide (pH 9.0, mutant enzyme H184Q, FAAH protein lacking its N-terminal 39 amino acids is used. This modification removes the predicted N-terminal transmembrane domain of FAAH, the deletion of which is previously found to leave catalytic properties of FAAH unaltered, while at the same time facilitating the purification)
Localisation: membrane (bound to)
Variants: H184Q (activity with oleamide is similar to wild-type enzyme); H358A (activity with oleamide is similar to wild-type enzyme); H449A (activity with oleamide is similar to wild-type enzyme); S217A (mutant shows 2300fold reductions in kcat for oleamide); S217A/S218A (mutant displays a 230000fold decrease in kcat for oleamide); S218A (mutant shows 95fold reductions in kcat for oleamide); S241A (mutant exhibits no detectable catalytic activity for oleamide)
Names used: FAAH

Patricelli, M.P.; Cravatt, B.F. Characterization and manipulation of the acyl chain selectivity of fatty acid amide hydrolase (2001), Biochemistry, 40, 6107-6115.
Organisms: Rattus norvegicus
Substrates and products: arachidonoyl p-nitroanilide + H2O -> arachidonate + p-nitroaniline; decanoyl p-nitroanilide + H2O -> decanoate + p-nitroaniline; heptanoyl p-nitroanilide + H2O -> heptanoate + p-nitroaniline; lauroyl p-nitroanilide + H2O -> laurate + p-nitroaniline; catalytic efficiency (kcat/Km) of FAAH for nonanoyl p-nitroanilide is approximately 50fold higher than for hexanoyl p-nitroanilide. NAI491 participates in hydrophobic binding interactions with medium-chain FAAH substrates. Use of p-nitroanilide substrates allows for the precise monitoring of enzymatic hydrolysis rates by following the increase in UV absorbance at 382 nm due to the release of p-nitroaniline. p-Nitroanilides are slower FAAH substrates than the corresponding primary amides, however, the binding affinities of these two classes of substrates are equivalent. Due to the slower rates of p-nitroanilide hydrolysis relative to the corresponding primary amides, it can be assumed that pNA substrates are hydrolyzed by FAAH in an acylation rate-limiting manner, allowing for the direct measurement of substrate binding constants through the determination of Km values; myristoyl p-nitroanilide + H2O -> myristate + p-nitroaniline; nonanoyl p-nitroanilide + H2O -> nonanoate + p-nitroaniline; octanoyl p-nitroanilide + H2O -> octanoate + p-nitroaniline; oleoyl p-nitroanilide + H2O -> oleate + p-nitroaniline; palmitoyl p-nitroanilide + H2O -> palmitate + p-nitroaniline
KM: 0.057 mM for decanoyl p-nitroanilide (pH 9.0, wild-type enzyme); 0.057 mM for nonanoyl p-nitroanilide (pH 9.0, mutant enzyme A487V); 0.06 mM for arachidonoyl p-nitroanilide (pH 9.0, wild-type enzyme); 0.065 mM for lauroyl p-nitroanilide (pH 9.0, wild-type enzyme); 0.069 mM for myristoyl p-nitroanilide (pH 9.0, mutant enzyme A487V); 0.072 mM for myristoyl p-nitroanilide (pH 9.0, mutant enzyme I491A); 0.073 mM for nonanoyl p-nitroanilide (pH 9.0, mutant enzyme G489A); 0.074 mM for oleoyl p-nitroanilide (pH 9.0, wild-type enzyme); 0.074 mM for nonanoyl p-nitroanilide (pH 9.0, wild-type enzyme); 0.074 mM for palmitoyl p-nitroanilide (pH 9.0, wild-type enzyme); 0.083 mM for oleoyl p-nitroanilide (pH 9.0, mutant enzyme A487V); 0.092 mM for myristoyl p-nitroanilide (pH 9.0, mutant enzyme T488A); 0.094 mM for myristoyl p-nitroanilide (pH 9.0, mutant enzyme G489A); 0.095 mM for oleoyl p-nitroanilide (pH 9.0, mutant enzyme T488A); 0.098 mM for oleoyl p-nitroanilide (pH 9.0, mutant enzyme G489A); 0.099 mM for myristoyl p-nitroanilide (pH 9.0, wild-type enzyme); 0.126 mM for oleoyl p-nitroanilide (pH 9.0, mutant enzyme I491A); 0.179 mM for nonanoyl p-nitroanilide (pH 9.0, mutant enzyme T488A); 0.22 mM for octanoyl p-nitroanilide (pH 9.0, wild-type enzyme); 0.41 mM for heptanoyl p-nitroanilide (pH 9.0, wild-type enzyme); 0.57 mM for nonanoyl p-nitroanilide (pH 9.0, mutant enzyme I491A)
kcat: 0.13 s-1 for myristoyl p-nitroanilide (pH 9.0, mutant enzyme A487V); 0.14 s-1 for myristoyl p-nitroanilide (pH 9.0, mutant enzyme G489A); 0.19 s-1 for myristoyl p-nitroanilide (pH 9.0, mutant enzyme T488A); 0.2 s-1 for nonanoyl p-nitroanilide (pH 9.0, mutant enzyme G489A); 0.21 s-1 for oleoyl p-nitroanilide (pH 9.0, mutant enzyme A487V); 0.21 s-1 for myristoyl p-nitroanilide (pH 9.0, mutant enzyme I491A); 0.21 s-1 for oleoyl p-nitroanilide (pH 9.0, mutant enzyme T488A); 0.22 s-1 for oleoyl p-nitroanilide (pH 9.0, mutant enzyme I491A); 0.25 s-1 for oleoyl p-nitroanilide (pH 9.0, mutant enzyme G489A); 0.27 s-1 for oleoyl p-nitroanilide (pH 9.0, wild-type enzyme); 0.27 s-1 for palmitoyl p-nitroanilide (pH 9.0, wild-type enzyme); 0.29 s-1 for myristoyl p-nitroanilide (pH 9.0, wild-type enzyme); 0.46 s-1 for heptanoyl p-nitroanilide (pH 9.0, wild-type enzyme); 0.46 s-1 for lauroyl p-nitroanilide (pH 9.0, wild-type enzyme); 0.48 s-1 for arachidonoyl p-nitroanilide (pH 9.0, wild-type enzyme); 0.51 s-1 for nonanoyl p-nitroanilide (pH 9.0, mutant enzyme T488A); 0.56 s-1 for decanoyl p-nitroanilide (pH 9.0, wild-type enzyme); 0.58 s-1 for nonanoyl p-nitroanilide (pH 9.0, mutant enzyme I491A); 0.6 s-1 for nonanoyl p-nitroanilide (pH 9.0, mutant enzyme A487V); 0.6 s-1 for nonanoyl p-nitroanilide (pH 9.0, wild-type enzyme); 0.73 s-1 for octanoyl p-nitroanilide (pH 9.0, wild-type enzyme)
Variants: A487V (kcat/Km for nonanoyl p-nitroanilide is 1.3fold higher than wild-type value, kcat/Km for myristoyl p-nitroanilide is 1.5fold lower than wild-type value, kcat/Km for oleoyl p-nitroanilide is 1.4fold lower than wild-type value); G489A (kcat/Km for nonanoyl p-nitroanilide is 3fold lower than wild-type value, kcat/Km for myristoyl p-nitroanilide is 1.9fold lower than wild-type value, kcat/Km for oleoyl p-nitroanilide is 1.4fold than wild-type value); I491A (mutant displays a greatly reduced binding affinity for medium-chain pNA substrates (7-12 carbons), kcat/Km for nonanoyl p-nitroanilide is 8.1fold lower than wild-type value, kcat/Km for myristoyl p-nitroanilide is identical to wild-type value, kcat/Km for oleoyl p-nitroanilide is 2.1fold lower than wild-type value); T488A (kcat/Km for nonanoyl p-nitroanilide is 2.8fold lower than wild-type value, kcat/Km for myristoyl p-nitroanilide is 1.4fold lower than wild-type value, kcat/Km for oleoyl p-nitroanilide is 1.6fold lower than wild-type value)
Names used: FAAH

Ferreri, C.; Anagnostopoulos, D.; Lykakis, I.N.; Chatgilialoglu, C.; Siafaka-Kapadai, A. Synthesis of all-trans anandamide: A substrate for fatty acid amide hydrolase with dual effects on rabbit platelet activation (2008), Bioorg. Med. Chem., 16, 8359-8365.
Organisms: Oryctolagus cuniculus
Natural substrates and products: anandamide + H2O -> ethanolamine + arachidonic acid (the enzyme cleaves anandamide and regulates in vivo the magnitude and duration of the signaling induced by this lipid messenger)
Substrates and products: all-trans-anandamide + H2O -> ethanolamine + arachidonic acid (all-trans-anandamide is an equally good substrate for rabbit platelet FAAH compared to anandamide); anandamide + H2O -> ethanolamine + arachidonic acid
Inhibitors (-): cis-anandamide (inhibits hydrolysis of anandamide); trans-anandamide (inhibits hydrolysis of anandamide)
Source tissue: blood platelet
Names used: FAAH